ADE17 (SGD:S000004727)
GO-CAM causal activity model. Organism: Saccharomyces cerevisiae S288C.

Annotated activities:
- ADE17 has IMP cyclohydrolase activity [direct assay: PMID 10877846]
- ADE17 acts in 'de novo' IMP biosynthetic process [mutant phenotype: PMID 10877846]
- ADE17 acts in purine nucleotide biosynthetic process [mutant phenotype: PMID 10877846]
- ADE17 has phosphoribosylaminoimidazolecarboxamide formyltransferase activity [direct assay: PMID 10877846]
Other statements:
- ADE17 (located in cytosol) [direct assay: PMID 10877846]
- ADE17 (located in plasma membrane) [high throughput direct assay: PMID 16622836]